Paper: PMC8362067
Pathway figure: Src Kinase Activity by Selective Substrate Recognition with Pseudopeptidic Cages
